SPI1 regulatory circuit
Intestinal Long-Chain Fatty Acids Act as a Direct Signal To Modulate Expression of the Salmonella Pathogenicity Island 1 Type III Secretion System. Yekaterina A. Golubeva, et al. mBio. 2016 Jan-Feb;7(1):e02170-15. PMC4752608, F1

(A) SPI1 regulatory circuit. For clarity, the genes encoding HilC, RtsA, and HilA are not shown (, ). (B) Pathway for β-oxidation of fatty acids. Enzymes in the anaerobic pathway are in parentheses (adapted from data in reference ). OM, outer membrane; IM, inner membrane; FAD, flavin adenine dinucleotide. (C) Schematic representation of the free LCFA import and export in Salmonella.
